MNXR133309: thymidylate synthase

Reaction: mercaptoethanol + E-5-(2-Bromovinyl)-2'-deoxyuridine monophosphate = 1-(3-Hydroxy-4-hydroxymethyl-cyclopentyl)-5-[1,4]oxathian-2-yl-1H-pyrimidine-2,4-dione
Not balanced or not checked.
EC numbers: 2.1.1.45 (thymidylate synthase)

The same reaction in each source database:
- SABIO-RK 7237: 2-Mercaptoethanol + E-5-(2-Bromovinyl)-2'-deoxyuridine monophosphate = 1-(3-Hydroxy-4-hydroxymethyl-cyclopentyl)-5-[1,4]oxathian-2-yl-1H-pyrimidine-2,4-dione
